MNXR195810: (RS)-norcoclaurine 6-O-methyltransferase

Reaction: S-adenosyl-L-homocysteine (MNXM1102167) + H(+) (MNXM1) + (S)-6-O-methylnorlaudanosoline (MNXM2340) = (S)-S-adenosyl-L-methionine (MNXM1363766) + (S)-norlaudanosoline (MNXM1364803)
Mass and charge balanced.
Compounds:
- S-adenosyl-L-homocysteine (MNXM1102167; chebi:57856), C14H20N6O5S, charge 0, SMILES NC1=NC=NC2=C1N=CN2[C@@H]1O[C@H](CSCC[C@H]([NH3+])C(=O)[O-])[C@@H](O)[C@H]1O
- H(+) (MNXM1; mnx:PROTON), H, charge 1, SMILES [H+]
- (S)-6-O-methylnorlaudanosoline (MNXM2340; chebi:27460), C17H19NO4, charge 0, SMILES COC1=C(O)C=C2C(=C1)CCN[C@H]2CC1=CC(O)=C(O)C=C1
- (S)-S-adenosyl-L-methionine (MNXM1363766; chebi:142094), C15H23N6O5S, charge 1, SMILES C[S@@+](CC[C@H]([NH3+])C(=O)[O-])C[C@H]1O[C@@H](N2C=NC3=C2N=CN=C3N)[C@H](O)[C@@H]1O
- (S)-norlaudanosoline (MNXM1364803; chebi:28651), C16H17NO4, charge 0, SMILES OC1=C(O)C=C(C[C@@H]2NCCC3=CC(O)=C(O)C=C32)C=C1
EC numbers: 2.1.1.128 ((RS)-norcoclaurine 6-O-methyltransferase)

The same reaction in each source database:
- SABIO-RK 12918: S-Adenosyl-L-methionine + (S)-Norlaudanosoline = S-Adenosyl-L-homocysteine + 6-O-Methylnorlaudanosoline
